4-Hydroxymandelonitrile (cpd00494) in ModelSEED biochemistry

formula C8H7NO2, charge 0, mass 149.0; SMILES N#CC(O)c1ccc(O)cc1; InChIKey HOOOPXDSCKBLFG-UHFFFAOYSA-N

Synonyms: 2-hydroxy-2-(4-hydroxyphenyl)acetonitrile; 4-hydroxybenzaldehyde cyanonhydrin; alpha,4-dihydroxybenzeneacetonitrile; hydroxy(4-hydroxyphenyl)acetonitrile; p-hydroxymandelonitrile; para-hydroxymandelonitrile

KEGG C00650; MetaCyc CPD-12889; ChEBI 18115

Formed in:
- NADPH + O2 + H+ + 4-Hydroxybenzyl cyanide => H2O + NADP + 4-Hydroxymandelonitrile (rxn01954, EC 1.14.13.42)
- NADPH + O2 + H+ + (Z)-4-Hydroxyphenylacetaldehyde-oxime => 2 H2O + NADP + 4-Hydroxymandelonitrile (rxn02998)
Consumed in:
- UDP-glucose + 4-Hydroxymandelonitrile <=> UDP + H+ + Taxiphyllin (rxn01955, EC 2.4.1.178)